Caption: DNA damage response factors involved with TRF2 at the telomeres or outside of the telomeres. At the telomeres, TRF2 will maintain the t-loop structure and inhibit the ATM kinase pathway activation. Outside of the telomeres, TRF2 was reported to be recruited at the DNA damage site and colocalized with other DDR factors.
Paper: The Intra- and Extra-Telomeric Role of TRF2 in the DNA Damage Response. Siti A. M. Imran, et al. Int J Mol Sci. 2021 Sep;22(18):9900. PMC8470803, F2
Pathway figure: Intra- and Extra-Telomeric Role of TRF2 in the DNA Damage Response
